hsa-miR-373-5p
Homo sapiens, DIANA-TarBase

Experimentally supported targets (32):
- ZNF121 (zinc finger protein 121)
- ASCC3 (activating signal cointegrator 1 complex subunit 3)
- EPHA4 (EPH receptor A4)
- HNRNPD (heterogeneous nuclear ribonucleoprotein D)
- COX7A2L (cytochrome c oxidase subunit 7A2 like)
- TMEM131 (transmembrane protein 131)
- TPT1 (tumor protein, translationally-controlled 1)
- DGCR2 (DiGeorge syndrome critical region gene 2)
- DUSP1 (dual specificity phosphatase 1)
- SRPK1 (SRSF protein kinase 1)
- NIBAN1 (niban apoptosis regulator 1)
- CUL3 (cullin 3)
- SERINC1 (serine incorporator 1)
- BLOC1S6 (biogenesis of lysosomal organelles complex 1 subunit 6)
- GFPT1 (glutamine--fructose-6-phosphate transaminase 1)
- MRFAP1 (Morf4 family associated protein 1)
- SOX4 (SRY-box transcription factor 4)
- PCBP2 (poly(rC) binding protein 2)
- ATP9A (ATPase phospholipid transporting 9A)
- CYTH3 (cytohesin 3)
- YAP1 (Yes1 associated transcriptional regulator)
- KIF11 (kinesin family member 11)
- MAP2K1 (mitogen-activated protein kinase kinase 1)
- HOXD8 (homeobox D8)
- PURB (purine rich element binding protein B)
- EIF4G2 (eukaryotic translation initiation factor 4 gamma 2)
- GOLGA4 (golgin A4)
- PHLDA1 (pleckstrin homology like domain family A member 1)
- SNRNP200 (small nuclear ribonucleoprotein U5 subunit 200)
- NEDD4 (NEDD4 E3 ubiquitin protein ligase)
- PTX3 (pentraxin 3)
- NOLC1 (nucleolar and coiled-body phosphoprotein 1)
